menaquinol-9 biosynthesis

Source: MetaCyc pathway diagram

Identifier: PWY-5844

Processes:
1. SAM + demethylmenaquinol-9 => H+ + menaquinol-9 + SAH
   catalysed by: S-adenosylmethionine:2-demethylmenaquinol methyltransferase [plasma membrane]
